Mir669a-7 (MGI:MGI:4834286)
Organism: Mus musculus
Type: Gene Ontology causal activity model

Annotated activities:
- Mir669a-7 acts causally upstream of or within negative regulation of skeletal muscle cell differentiation [direct assay: PMID 21708977]